Pathway figure: Antithrombotic mechanisms of chrysoeriol
Paper: Chrysoeriol Exerts Antiplatelet Effects by Regulating cAMP/cGMP and PI3K/MAPK Pathway. Ga Hee Lee, et al. Biomol Ther (Seoul). 2026 Jan 1;34(1). PMC12782860, F9
Possible Homo sapiens genes, matched automatically to the figure's text: SRC, SYK, GC

Caption: Schematic diagram of the antithrombotic mechanisms of chrysoeriol. Chrysoeriol increases cAMP and cGMP levels, activating PKA and PKG, which reduces intracellular Ca2+ and inhibits MLC phosphorylation, disrupting platelet aggregation and clot retraction. It also promotes VASP phosphorylation, which reduces the affinity between integrin αIIbβ3 and fibrinogen. Furthermore, chrysoeriol suppresses PI3K/Akt and MAPK pathways, reducing granule secretion (ATP, serotonin) and TXA2 synthesis, which also contributes to the inhibition of platelet aggregation and clot retraction. Created with BioRender.com
